Organism: Claviceps purpurea LM60
Core enzymes: NRPS, NRPS, NRPS, NRPS, PT (DMATS)

Genes, in cluster order
- lpsC (UIO60779.1): nonribosomal peptide synthetase LpsC
- easA (UIO60780.1): oxidoreductase EasA
- lpsB (UIO60781.1): nonribosomal peptide synthetase LpsB
- cloA (UIO60782.1): cytochrome P450 monooxygenase CloA
- easC (UIO60783.1): catalase EasC
- easD (UIO60784.1): short-chain dehydrogenase/reductase EasD
- easE (UIO60785.1): FAD-linked oxidoreductase EasE
- easF (UIO60786.1): methyltransferase EasF
- easG (UIO60787.1): short-chain dehydrogenase/reductase EasG
- dmaW (UIO60788.1): DMATS-type prenyltransferase DmaW
- easH1 (UIO60789.1): 2OG-Fe(II)-dependent dioxygenase EasH1
- lpsA1 (UIO60790.1): nonribosomal peptide synthetase LpsA1
- lpsA2 (UIO60791.1): nonribosomal peptide synthetase LpsA2

References: PMID 34941699, doi:10.3390/toxins13120861

The cluster makes ergot alkaloid (FunBGCs FBGC00180).